copper chaperone NosL
KEGG ortholog K19342
Symbol: nosL

Functional classification:
* KEGG Orthology (KO) > Not Included in Pathway or Brite > Unclassified: signaling and cellular processes > Others

Genes in model organisms:
* Pseudomonas aeruginosa PAO1: nosL

Cross-references:
* COG: COG4314

References:
* Honisch U and Zumft WG. Operon structure and regulation of the nos gene region of Pseudomonas stutzeri, encoding an ABC-Type ATPase for maturation of nitrous oxide reductase. J Bacteriol 185:1895-902 (2003) PMID:12618453
* McGuirl MA et al. Expression, purification, and characterization of NosL, a novel Cu(I) protein of the nitrous oxide reductase (nos) gene cluster. J Biol Inorg Chem 6:189-95 (2001) PMID:11293413
